Curated lipid reactions of one Rattus norvegicus enzyme (SwissLipids):

1. 1 UDP-alpha-D-glucuronate + 1 17beta-estradiol => 1 UDP + 1 17beta-estradiol 17-O-(beta-D-glucuronate) + 1 H+ (RHEA:52465)
2. 1 UDP-alpha-D-glucuronate + 1 17alpha-estradiol => 1 UDP + 1 17alpha-estradiol 17-O-(beta-D-glucuronate) + 1 H+ (RHEA:52873)

Name of this entry: Ugt2b17 (UDP-glucuronosyltransferase 2B17, P08542), Rattus norvegicus.